Organism: Homo sapiens
Source: CORUM
Cell line: HEK-293T cells
Purification: bioluminescence resonance energy transfer
Reference: PMID 17356572

Subunits (2):
- CNR1 (cannabinoid receptor 1): Cannabinoid receptor 1
- ADORA2A (adenosine A2a receptor): Adenosine receptor A2a

Complex: ADORA2A-CNR1 complex
Synonyms: Adenosine A2A-cannabinoid CB1 receptor complex; A2AR-CB1R complex
Functions: G protein-coupled adenosine receptor signaling pathway; G protein-coupled receptor signaling pathway; G protein-coupled purinergic nucleotide receptor signaling pathway; cannabinoid signaling pathway; regulation of cAMP-mediated signaling
